MNXR159985: O-antigen group O:48 polymerase yielding a long O antigen chain length (25 repeat units)

Reaction: Periplasmic O antigen group O:48 polysaccharide with a long chain length (25 repeat units) + 24 undecaprenyl diphosphate = 25 Cytoplasmic O antigen group O:48 repeat unit on undecaprenyl diphosphate carrier
Not balanced or not checked.
Compounds:
- Periplasmic O antigen group O:48 polysaccharide with a long chain length (25 repeat units) (MNXM1092355; biggM:OA48__L)
- undecaprenyl diphosphate (MNXM1364680; chebi:53042), C55H92O7P2, charge 0, SMILES CC(C)=CCCC(C)=CCCC(C)=CCCC(C)=CCCC(C)=CCCC(C)=CCCC(C)=CCCC(C)=CCCC(C)=CCCC(C)=CCCC(C)=CCOP(=O)(O)OP(=O)(O)O
- Cytoplasmic O antigen group O:48 repeat unit on undecaprenyl diphosphate carrier (MNXM1094395; biggM:udcpdpgalnac_a1_3_fucnam_a2_3_neu5acOac)

The same reaction in each source database:
- BiGG OA48PL (O-antigen group O:48 polymerase yielding a long O antigen chain length (25 repeat units)): 24 Undecaprenyl diphosphate + Periplasmic O antigen group O:48 polysaccharide with a long chain length (25 repeat units) = 25 Cytoplasmic O antigen group O:48 repeat unit on undecaprenyl diphosphate carrier
